Stable isotope-resolved metabolomics (SIRM) pipelines
Stable Isotope Labeled Tracers for Metabolic Pathway Elucidation by GC-MS and FT-MS. Richard M. Higashi, et al. Methods Mol Biol. ;1198:147-167. PMC4337027, F1

Stable isotope-resolved metabolomics (SIRM) pipelines. Redrawn from ref (). SIRM approach is implemented by administering stable isotope tracers such as uniformly 13C-labeled glucose (13C6-Glc) or uniformly 13C,15N-labeled glutamine (13 C5,15N2-Gln) to cell cultures, excised tissues, animals, and even human subjects. Therapeutic agents can be included in the treatment to observe their impact on the metabolic networks. The tracers are allowed to be metabolized in situ for a period appropriate to the experimental design, followed by cell harvest or tissue resection via surgery. Polar and lipophilic metabolites are extracted and analyzed by NMR and MS for labeling patterns of various metabolites. Illustrated are the 1-D 1H-11-47 HSQC NMR spectra of polar extracts acquired from control and cisplatin-treated human lung adenocarcinoma A549 cells (A) and the high-resolution exact mass FT-ICR-MS spectra of lipid extracts obtained from control and selenite-treated A549 cells grown in 13C6-Glc tracer (B). M+3: represents excess of three 13C neutron masses, which corresponds to 13C3-glycerol backbone; PI: phosphatidylinositol; curved dashed arrows: cleavage of fatty acyl chains by tandem MS to confirm C18:0 (stearate) and C20:4 (arachidonate) acyl chain composition. Peaks with exact mass higher than M+3 in the insets are derived from 13C-labeled fatty acyl chains. They are greatly reduced under selenite treatment.
